A human gene variant entry

Variations:
  mutations; OmimVar: 602781

Networks:
  Neuroactive ligand signaling (nt06544)

Diseases:
  Febrile seizures (H00783)
  Generalized epilepsy with febrile seizures plus (H02564)

The variant described above: HCN2 gain-of-function mutation
KEGG variant 610v1, Homo sapiens
Type: Gain of function
Gene: HCN2  potassium/sodium hyperpolarization-activated cyclic nucleotide-gated channel 2

References:
  Nakamura Y et al. Novel HCN2 mutation contributes to febrile seizures by shifting the channel's kinetics in a temperature-dependent manner. PLoS One 8:e80376 (2013) PMID:24324597
